Organism: Homo sapiens
Source: TFcensus, tissue

Members (7):
1. ATF3, CREB1, FOSL2, MEIS1, NKX3-1, NR4A2, ZNF536

Category: appendix